microRNA: mmu-miR-152-3p
Species: Mus musculus
Database: miRTarBase
Content: experimentally tested microRNA to target interactions; genes are those of the organism named

Repressed targets with strong evidence (3):
- Camk2a (calcium/calmodulin-dependent protein kinase II alpha): Luciferase reporter assay, qRT-PCR, Western blot (site CGGGGAUCUCCUGUCUGCACUGU); PMID 21068402
- Dnmt1 (DNA methyltransferase 1): Luciferase reporter assay, Western blot (site ACCCAGAGCCCCACGUGCACUGA); Luciferase reporter assay, Western blot, qrt-pcr, microarray; PMID 22905112, 34006907
- Pten (phosphatase and tensin homolog): Luciferase reporter assay, Western blot; PMID 26996529

Weak evidence from HITS-CLIP, PMID 19536157 (2):
- Grik3 (glutamate receptor, ionotropic, kainate 3)
- Tmem178b (transmembrane protein 178B)

Weak evidence from HITS-CLIP, PMID 21258322 (12):
Clca3a2 Gpr157 H2-T23 Hemk2 Itgb3 Mrpl51 Naip5 Ociad2 Scml4 Tbc1d24 Trim43b Zfp607a

Weak evidence from HITS-CLIP, PMID 23142080 (3):
- Hpca (hippocalcin)
- Ms4a15 (membrane-spanning 4-domains, subfamily A, member 15)
- Rad51c (RAD51 paralog C)

Weak evidence from HITS-CLIP, PMID 23597149 (2):
Stxbp2 Ets1

Weak evidence from HITS-CLIP, PMID 25083871 (8):
Ubap2l Robo1 Snx27 Mbp Ccna2 Adam19 Cpm Arrdc3
